Organism: Homo sapiens

Receptors in cell-cell communication lists:
AR (Androgen receptor): listed by MetaLinksDB; metabolite binding; score 389
ESR1 (Estrogen receptor): listed by MetaLinksDB; metabolite binding; score 389
ESR2 (Estrogen receptor beta): listed by MetaLinksDB; metabolite binding; score 389
ESRRA (Steroid hormone receptor ERR1): listed by MetaLinksDB; metabolite binding; score 389
ESRRB (Steroid hormone receptor ERR2): listed by MetaLinksDB; metabolite binding; score 389
ESRRG (Estrogen-related receptor gamma): listed by MetaLinksDB; metabolite binding; score 389
NR0B1 (Nuclear receptor subfamily 0 group B member 1): listed by MetaLinksDB; metabolite binding; score 389
NR0B2 (Nuclear receptor subfamily 0 group B member 2): listed by MetaLinksDB; metabolite binding; score 389
NR1H2 (Oxysterols receptor LXR-beta): listed by MetaLinksDB; metabolite binding; score 389
NR1H3 (Oxysterols receptor LXR-alpha): listed by MetaLinksDB; metabolite binding; score 389
NR1H4 (Bile acid receptor): listed by MetaLinksDB; metabolite binding; score 389
NR1I2 (Nuclear receptor subfamily 1 group I member 2): listed by MetaLinksDB; metabolite binding; score 389
NR1I3 (Nuclear receptor subfamily 1 group I member 3): listed by MetaLinksDB; metabolite binding; score 389
NR2C1 (Nuclear receptor subfamily 2 group C member 1): listed by MetaLinksDB; metabolite binding; score 389
NR2C2 (Nuclear receptor subfamily 2 group C member 2): listed by MetaLinksDB; metabolite binding; score 389
NR2E1 (Nuclear receptor subfamily 2 group E member 1): listed by MetaLinksDB; metabolite binding; score 389
NR2F1 (COUP transcription factor 1): listed by MetaLinksDB; metabolite binding; score 389
NR2F2 (COUP transcription factor 2): listed by MetaLinksDB; metabolite binding; score 389
NR2F6 (Nuclear receptor subfamily 2 group F member 6): listed by MetaLinksDB; metabolite binding; score 389
NR3C1 (Glucocorticoid receptor): listed by MetaLinksDB; metabolite activation; metabolite binding; score 967
NR3C2 (Mineralocorticoid receptor): listed by MetaLinksDB; metabolite binding; score 435
NR6A1 (Nuclear receptor subfamily 6 group A member 1): listed by MetaLinksDB; metabolite binding; score 389
PGR (Progesterone receptor): listed by MetaLinksDB; metabolite binding; score 639
PPARD (Peroxisome proliferator-activated receptor delta): listed by MetaLinksDB; metabolite binding; score 389
PPARG (Peroxisome proliferator-activated receptor gamma): listed by MetaLinksDB; metabolite binding; score 389
RARA (Retinoic acid receptor alpha): listed by MetaLinksDB; metabolite binding; score 389
RARB (Retinoic acid receptor beta): listed by MetaLinksDB; metabolite binding; score 389
RARG (Retinoic acid receptor gamma): listed by MetaLinksDB; metabolite binding; score 389
RXRA (Retinoic acid receptor RXR-alpha): listed by MetaLinksDB; metabolite binding; score 389
RXRB (Retinoic acid receptor RXR-beta): listed by MetaLinksDB; metabolite binding; score 389
RXRG (Retinoic acid receptor RXR-gamma): listed by MetaLinksDB; metabolite binding; score 389
THRA (Thyroid hormone receptor alpha): listed by MetaLinksDB; metabolite binding; score 389
THRB (Thyroid hormone receptor beta): listed by MetaLinksDB; metabolite binding; score 389
VDR (Vitamin D3 receptor): listed by MetaLinksDB; metabolite binding; score 389

Ligand: Desoximetasone